Enzyme: pknB
Organism: Mycobacterium tuberculosis
Source: iPTMnet
Note: the organism is that of the substrates

Substrates (phosphorylation sites) (1):
- pknB (serine/threonine-protein kinase PknB): S166 (UniProt); S169 (UniProt); S295 (UniProt); T171 (UniProt); T173 (UniProt); T294 (UniProt); T309 (UniProt); PMID 12548283, 15967413
